Candidate Homo sapiens genes, from OCR of the figure and alias matching: PFN1, CAMK2D, YWHAZ, YWHAE, YWHAB, ATP1A3, SLC8A1, SLC25A4, ATP1A1

Caption: Highest-scoring downregulated network: Energy Production, Metabolism and Cell Structure. Ingenuity Pathway Analysis of downregulated proteins shows substantial dysregulation of ATP-related enzymes, the 14-3-3 (YWHA proteins), signaling intermediates, and tubulins, in traumatic brain injury (TBI). All listed proteins are significantly changed by TBI compared to sham controls (p≤0.05 by Benjamini-Hochberg rank-sum statistical analysis). Lines between proteins represent relationships derived from IPA Network Explorer and Canonical Pathways in the Ingenuity Knowledge Base (ATP1A1 and ATP1A3, sodium/potassium-transporting ATPase subunits alpha-1 and alpha-3; ATP5A1, ATP5B, ATP5F1, ATP5O, ATP synthase subunits alpha, beta, b, and O; CAMK2D, calcium/calmodulin-dependent protein kinase type II delta chain; PFN1, profilin-1; SLC-8A1, sodium/calcium exchanger 1; SLC25A4, ADP/ATP translocase 1; TUBA1A, TUBA1B, TUBB2A, TUBB2C, TUBB3, tubulin alpha-1A, alpha-1B, beta-2A, beta-2C, and beta-3; YWHAB, YWHAE, YWHAZ, 14-3-3 β, ɛ, and ζ; NF-κB, nuclear factor-κB).
Paper: Detection of Structural and Metabolic Changes in Traumatically Injured Hippocampus by Quantitative Differential Proteomics. Ping Wu, et al. J Neurotrauma. 2013 May 1;30(9):775-788. PMC3941921, F3
Pathway figure: Highest-scoring downregulated network: Energy Production, Metabolism and Cell Structure
